Complex: SCF(TIR1) ubiquitin ligase complex, variant CUL1-RBX1B-ASK12
Organism: Arabidopsis thaliana
Complex Portal accession: CPX-1546
Also called: CRL1 complex; Cullin-RING Ligase 1 complex; Cullin-RING ubiquitin Ligase 1 complex; Cullin-Really Interesting New Gene E3 Ligase 1; Cullin-RING E3 ubiquitin ligase 1; SCF-TIR1 ubiquitin-ligase complex
Assembly: Heterotetramer

SCF-TIR1 is a member of the SCF (Skp1-Cullin-F-box) E3 ubiquitin ligase family, which catalyse the last step of ubiquitination cascade, promoting transfer of ubiquitin from an E2 enzyme to form a covalent bond with a substrate lysine. It perceives auxin signal and degrades Aux/IAA transcription repressors.

Properties: CUL1 is elongated and functions as a scaffold in the complex. ASK12 binds to the N-terminal region of CUL1 and acts as an adapter recruiting the F-box protein TIR1 which binds to indole-3-acetic acid (IAA) and the substrate, Aux/IAA transcription repressors. RBX1B binds to the C-terminal cullin-homology domain of CUL1 and recruits E2 enzyme. The leucine-rich repeat domain of TIR1 contains an inositol hexakisphosphate co-factor and recognizes auxin and the Aux/IAA polypeptide substrate through a single surface pocket. Anchored to the base of the TIR1 pocket, auxin binds to a partially promiscuous site. Docked on top of auxin, the Aux/IAA substrate peptide occupies the rest of the TIR1 pocket and completely encloses the hormone-binding site. By filling in a hydrophobic cavity at the protein interface, auxin enhances the TIR1-substrate interactions by acting as a molecular glue.

Gene Ontology: response to auxin (GO:0009733); SCF ubiquitin ligase complex (GO:0019005); auxin-activated signaling pathway (GO:0009734)

Components:
1. myo-inositol hexakisphosphate (CHEBI:17401), 1 copy
2. zinc(2+) (CHEBI:29105), 3 copies
3. ASK12 (SKP1-like protein 12, UniProt O65674), 1 copy
4. TIR1 (Protein TRANSPORT INHIBITOR RESPONSE 1, UniProt Q570C0), 1 copy
5. CUL1 (Cullin-1, UniProt Q94AH6), 1 copy
6. RBX1B (RING-box protein 1b, UniProt Q9M2B0), 1 copy

Ligands: indole-3-acetic acid (IAA) (CHEBI:16411)
EC: 2.3.2.27
Evidence: biological system reconstruction evidence based on inference from background scientific knowledge used in manual assertion (ECO:0005547)
References: PMID 21554755, PMID 17410169